GPCR signaling and the organization of the stem cells niche
The curious case of Gαs gain-of-function in neoplasia. Giulio Innamorati, et al. BMC Cancer. 2018;18:293. PMC5856294, Fig. 3

GPCR signaling is functional to almost any aspect of cell physiology including the organization of the stem cells niche. Gs coupled receptors like LGR and PTHR cooperate with FZD producing very articulated downstream signalling that is also modulated by single transmembrane domain co-receptors. Here a highly simplified scheme representing signalling intermediates described in the text. Multiple arrows indicate indirect activation. In the callout, congenital diseases associated to mutations upregulating the downstream pathway

Possible Homo sapiens genes, matched automatically to the figure's text: PTH, EGFR, APC, STAT3, ZNRF3, RNF43, LPRS, LPRS6
